Organism: Anaeromyxobacter dehalogenans (strain 2CP-C)

Sub-pathway: S-adenosyl-L-methionine from L-methionine
Step 1 of 1: S-adenosylmethionine synthase, gene metK (Adeh_0154), UniProt Q2IM98, EC 2.5.1.6
  L-methionine + ATP + H2O = S-adenosyl-L-methionine + phosphate + diphosphate [RHEA:21080]
  Cofactors: Mg(2+), K(+)
  Location: Cytoplasm
  Function: Catalyzes the formation of S-adenosylmethionine (AdoMet) from methionine and ATP. The overall synthetic reaction is composed of two sequential steps, AdoMet formation and the subsequent tripolyphosphate hydrolysis which occurs prior to release of AdoMet from the enzyme.
  Evidence for the pathway: by sequence model

Pathway: S-adenosyl-L-methionine biosynthesis (amino-acid biosynthesis) in Anaeromyxobacter dehalogenans (strain 2CP-C).
